Adenosylcobalamin biosynthesis in Salmonella typhi

Class: Cofactor biosynthesis

Member: Cobalt transport protein CbiN, gene cbiN (STY2225), UniProt Q8Z5N3
  Location: Cell inner membrane; Multi-pass membrane protein
  Function: Part of the energy-coupling factor (ECF) transporter complex CbiMNOQ involved in cobalt import.
  Evidence for the pathway: by sequence model
Member: Cobalt import ATP-binding protein CbiO, gene cbiO (STY2223), UniProt Q8Z5N5, EC 7.-.-.-
  Location: Cell inner membrane; Peripheral membrane protein
  Function: Part of the energy-coupling factor (ECF) transporter complex CbiMNOQ involved in cobalt import. Presumably responsible for energy coupling to the transport system.
  Evidence for the pathway: by sequence model
Member: Threonine-phosphate decarboxylase, gene cobD (STY0695), UniProt Q8Z8H8, EC 4.1.1.81
  O-phospho-L-threonine + H(+) = (R)-1-aminopropan-2-yl phosphate + CO2 [RHEA:11492]
  Cofactors: pyridoxal 5'-phosphate

Sub-pathway: precorrin-2 from uroporphyrinogen III
Step 1 of 1: Siroheme synthase, gene cysG (STY4319), UniProt Q8Z201, EC 2.1.1.107, 1.3.1.76, 4.99.1.4
  uroporphyrinogen III + 2 S-adenosyl-L-methionine = precorrin-2 + 2 S-adenosyl-L-homocysteine + H(+) [RHEA:32459]
  precorrin-2 + NAD(+) = sirohydrochlorin + NADH + 2 H(+) [RHEA:15613]
  siroheme + 2 H(+) = sirohydrochlorin + Fe(2+) [RHEA:24360]
  Function: Multifunctional enzyme that catalyzes the SAM-dependent methylations of uroporphyrinogen III at position C-2 and C-7 to form precorrin-2 via precorrin-1. Then it catalyzes the NAD-dependent ring dehydrogenation of precorrin-2 to yield sirohydrochlorin. Finally, it catalyzes the ferrochelation of sirohydrochlorin to yield siroheme.
  Evidence for the pathway: by sequence model

Sub-pathway: sirohydrochlorin from precorrin-2
Step 1 of 1: Siroheme synthase, gene cysG (STY4319), UniProt Q8Z201, EC 2.1.1.107, 1.3.1.76, 4.99.1.4
  uroporphyrinogen III + 2 S-adenosyl-L-methionine = precorrin-2 + 2 S-adenosyl-L-homocysteine + H(+) [RHEA:32459]
  precorrin-2 + NAD(+) = sirohydrochlorin + NADH + 2 H(+) [RHEA:15613]
  siroheme + 2 H(+) = sirohydrochlorin + Fe(2+) [RHEA:24360]
  Function: Multifunctional enzyme that catalyzes the SAM-dependent methylations of uroporphyrinogen III at position C-2 and C-7 to form precorrin-2 via precorrin-1. Then it catalyzes the NAD-dependent ring dehydrogenation of precorrin-2 to yield sirohydrochlorin. Finally, it catalyzes the ferrochelation of sirohydrochlorin to yield siroheme.
  Evidence for the pathway: by sequence model

Sub-pathway: cob(II)yrinate a,c-diamide from sirohydrochlorin (anaerobic route)
Step 4 of 10: Cobalt-precorrin-4 C(11)-methyltransferase, gene cbiF (STY2234), UniProt P0A2H0, EC 2.1.1.271
  Co-precorrin-4 + S-adenosyl-L-methionine = Co-precorrin-5A + S-adenosyl-L-homocysteine + H(+) [RHEA:26277]
  Function: Catalyzes the methylation of C-11 in cobalt-precorrin-4 to form cobalt-precorrin-5A.
Step 6 of 10: Cobalt-precorrin-5B C(1)-methyltransferase, gene cbiD (STY2237), UniProt Q8Z5M8, EC 2.1.1.195
  Co-precorrin-5B + S-adenosyl-L-methionine = Co-precorrin-6A + S-adenosyl-L-homocysteine [RHEA:26285]
  Function: Catalyzes the methylation of C-1 in cobalt-precorrin-5B to form cobalt-precorrin-6A.
  Evidence for the pathway: by sequence model
Step 8 of 10: Cobalt-precorrin-7 C(5)-methyltransferase, gene cbiE (STY2236), UniProt P0A2H2, EC 2.1.1.289
  Co-precorrin-7 + S-adenosyl-L-methionine = Co-precorrin-8X + S-adenosyl-L-homocysteine + H(+) [RHEA:34591]
  Function: Catalyzes the methylation of C-5 in cobalt-precorrin-7 to form cobalt-precorrin-8.
Step 8 of 10: Cobalt-precorrin-6B C(15)-methyltransferase (decarboxylating), gene cbiT (STY2235), UniProt Q8Z5M9, EC 2.1.1.196
  Co-precorrin-6B + S-adenosyl-L-methionine = Co-precorrin-7 + S-adenosyl-L-homocysteine + CO2 [RHEA:36067]

Sub-pathway: adenosylcobalamin from cob(II)yrinate a,c-diamide
Step 3 of 7: Cobyric acid synthase, gene cobQ (STY2222), UniProt Q8Z5N6
  Function: Catalyzes amidations at positions B, D, E, and G on adenosylcobyrinic A,C-diamide. NH(2) groups are provided by glutamine, and one molecule of ATP is hydrogenolyzed for each amidation.
  Evidence for the pathway: by sequence model
Step 4 of 7: Cobalamin biosynthesis protein CbiB, gene cbiB (STY2239), UniProt Q8Z5M7
  Location: Cell membrane; Multi-pass membrane protein
  Function: Converts cobyric acid to cobinamide by the addition of aminopropanol on the F carboxylic group. However, the true cosubstrate could be (R)-1-amino-2-propanol O-2-phosphate, leading to cobinamide phosphate.
  Evidence for the pathway: by sequence model
Step 7 of 7: Adenosylcobinamide-GDP ribazoletransferase, gene cobS (STY2220), UniProt Q8Z5N8, EC 2.7.8.26
  alpha-ribazole + adenosylcob(III)inamide-GDP = adenosylcob(III)alamin + GMP + H(+) [RHEA:16049]
  alpha-ribazole 5'-phosphate + adenosylcob(III)inamide-GDP = adenosylcob(III)alamin 5'-phosphate + GMP + H(+) [RHEA:23560]
  Cofactors: Mg(2+)
  Location: Cell inner membrane; Multi-pass membrane protein
  Evidence for the pathway: by sequence model
